Protein: MCOLN1 (mucolipin TRP cation channel 1)
Species: Homo sapiens
Database: PhosphoSitePlus regulatory sites
Protein type: Channel, cation; Membrane protein, integral; Membrane protein, multi-pass; Transporter, ion channel
UniProt: Q9GZU1

Modified sites with a known effect (2):
- S557 phosphorylation: SGKFRRGsGSACSLL | function: activity, inhibited | PMID 17988215
- S559 phosphorylation: KFRRGSGsACSLLCC | function: activity, inhibited | PMID 17988215
